Small-molecule inhibitors of Wnt signaling pathway: towards novel anticancer therapeutics
Small-molecule inhibitors of Wnt signaling pathway: towards novel anticancer therapeutics. Shilong Zheng, et al. Future Med Chem. 2015 Dec;7(18):2485-2505. PMC5810846, F11

Figure 11. . Structures of inhibitors of various protein–protein interactions. .
